Saccharomyces cerevisiae S288C: enzymatic reactions outside pathways, EC 5.4

Source: YeastCyc

Reactions:
- a uridine38/39 in tRNA => a pseudouridine38/39 in tRNA (EC 5.4.99.45; RXN-12727)
   enzyme: tRNA pseudouridine38/39 synthase, encoded by DEG1 (YFL001W)
- a uridine31 in tRNA => a pseudouridine31 in tRNA (EC 5.4.99.42; RXN-12499)
   enzyme: tRNA pseudouridine31 synthase, encoded by PUS6 (YGR169C); evidence: experimental, PMID 11406626
- a uridine2819 in 21S rRNA => a 21S rRNA pseudouridine 2819 (EC 5.4.99.43; RXN-12498)
   enzyme: 21S rRNA pseudouridine2819 synthase, encoded by PUS5 (YLR165C); evidence: experimental, PMID 10756195
- mitochondrial tRNA uridine 27/28 => mitochondrial tRNA pseudouridine 27/28 (EC 5.4.99.44; RXN-12497)
   enzyme: mitochondrial tRNA pseudouridine27/28 synthase, encoded by PUS2 (YGL063W)
- a uridine32 in tRNA => a pseudouridine32 in tRNA (EC 5.4.99.28; RXN-11842)
   enzyme: tRNA pseudouridine32 synthase, encoded by PUS9 (YDL036C)
   enzyme: bifunctional DRAP deaminase/tRNA pseudouridine synthase, encoded by RIB2 (YOL066C)
- a uridine13 in tRNA => a pseudouridine13 in tRNA (EC 5.4.99.27; RXN-11841)
   enzyme: bifunctional DRAP deaminase/tRNA pseudouridine synthase, encoded by RIB2 (YOL066C)
   enzyme: tRNA pseudouridine13 synthase, encoded by PUS7 (YOR243C)
- a uridine65 in tRNA => a pseudouridine65 in tRNA (EC 5.4.99.26; RXN-11840)
   enzyme: tRNA pseudouridine65 synthase, encoded by PUS1 (YPL212C)
   enzyme: bifunctional DRAP deaminase/tRNA pseudouridine synthase, encoded by RIB2 (YOL066C)
- a uridine55 in tRNA => a pseudouridine55 in tRNA (EC 5.4.99.25; RXN-11839)
   enzyme: tRNA pseudouridine55 synthase, encoded by PUS4 (YNL292W)
   enzyme: bifunctional DRAP deaminase/tRNA pseudouridine synthase, encoded by RIB2 (YOL066C)
- a uridine38-40 in tRNA => a pseudouridine38-40 in tRNA (EC 5.4.99.12; TRNA-PSEUDOURIDINE-SYNTHASE-I-RXN)
   enzyme: bifunctional DRAP deaminase/tRNA pseudouridine synthase, encoded by RIB2 (YOL066C)
- a uridine in mRNA => a pseudouridine in mRNA (EC 5.4.99; RXN3O-9966)
   enzyme: mRNA pseudouridine synthase, encoded by PUS1 (YPL212C), PUS4 (YNL292W); evidence: experimental, PMID 25353621
   enzyme: mRNA pseudouridine synthase, encoded by PUS6 (YGR169C); evidence: experimental, PMID 33305314
- 2-deoxy-α-D-ribose 1-phosphate <=> 2-deoxy-D-ribose 5-phosphate (EC 5.4.2.7; D-PPENTOMUT-RXN)
   enzyme: phosphoribomutase, encoded by PGM3 (YMR278W)
